LIF (leukemia inhibitory factor (cholinergic differentiation factor))
Signalling relations curated in SPIKE. Organism: Homo sapiens.

Member of: Class-I helical cytokines (family)
Upstream: MIR346 inhibits (-) LIF. Luciferase activity assay [Oskowitz 2008, PMID 19011087]
Upstream: TP53 activates (+) LIF by transcription regulation. Automated transfer [Riley 2008, PMID 18431400]
Interacts with: LIFR [PMID 16051226]; IL6ST (Y2H) [PMID 16051226, 17145710]